Relations of Homo sapiens CRELD2 in Comparative Toxicogenomics Database, through Pathway Commons
Pathway Commons computed the links between genes from records about chemicals. Many just mean that two genes share a chemical or a treatment in the cited papers.

CRELD2 has its expression controlled by NOG [PMID 27188386].
CRELD2 is affected by 17beta-hydroxy-5alpha-androstan-3-one [PMID 29581250]; 2-palmitoylglycerol [PMID 37199045]; CGP 52608 [PMID 28238834]; Copper [PMID 24690739]; FR900359 [PMID 37730182]; N(alpha)-methyl-L-tryptophan [PMID 31054353]; O-methyleugenol [PMID 32234424]; acrolein [PMID 32699268, 32845096]; alpha-pinene [PMID 32699268]; atrazine [PMID 22378314]; bisphenol A [PMID 25181051, 25912373, 26982218, 30248606]; bisphenol F [PMID 34186270]; cadmium atom [PMID 35301059]; cisplatin [PMID 19561079]; cobalt dichloride [PMID 19376846, 21139344]; cyclosporin A [PMID 19159671, 20106945, 21632981, 22147139, 25270620, 25562108 and 1 more]; disulfiram [PMID 24690739]; dorsomorphin [PMID 27188386]; fenpyroximate [PMID 33512557]; ivermectin [PMID 32959892]; nickel atom [PMID 25583101]; ozone [PMID 32699268, 32845096]; perfluorononanoic acid [PMID 32588087]; phenylmercury acetate [PMID 26272509, 27188386]; pinostrobin [PMID 37164308].
CRELD2 is affected by sodium arsenite [PMID 28595984, 34032870]; sodium dichromate [PMID 17685462, 31558096]; sodium dodecyl sulfate [PMID 31734321]; sunitinib [PMID 31533062]; thapsigargin [PMID 22378314, 29453283, 35544339]; tunicamycin [PMID 22378314, 29453283, 33545341, 36586010]; valproic acid [PMID 23179753, 28001369, 29154799]; volatile organic compound [PMID 32699268].
CRELD2 is in a complex with RORA.